Regulon: Mg_sensor regulon
Species: Escherichia coli str. K-12 substr. MG1655
Database: RegPrecise 3
Biological process: Magnesium homeostasis
Effector: Magnesium ion, (Mg2+)
Regulator family: RF01056
Regulog: Mg_sensor - Enterobacteriales
Regulator type: RNA regulatory element
Size: 1 genes in 1 operons
Method: comparative genomics reconstruction; positions are relative to the first gene's start codon

Regulated operons:
Operon mgtA
  Element: TTACCGGAGGTTATA... at -208 (score 124.2)
  mgtA (b4242): Magnesium transporting ATPase, P-type 1 (EC 3.6.3.2)
